Organism: Bacillus subtilis 168
Source: DBTBS 4.1

Genes
Genes Synonyms Direction Genome position Function COG ID
yvrI
- 3408492..3409067

 
yvrH
- 3408353..3409066 COG0745TK

Operon evidence: Northern blotting (0.9 kb transcript)
Reference: Serizawa M, et al. (2005)
Comments: Since the sequence data of the yvrGH genes was corrected, the former gene yvrH was divided into two genes, yvrHa and yvrHb. The operon consists of yvrI and yvrHa only.

Promoters

Binding factor Regulation Location Absolute position Binding seq.(cis-element) Experimental evidence
YvrH Positive ND ND ND Serizawa M, et al. (2005): NB DB AR

Terminator

No Data

Regulated operon: yvrI-yvrHa
